Pathway: CMP-3-deoxy-D-manno-octulosonate biosynthesis
Organism: Chlamydia muridarum (strain MoPn / Nigg)

Class: Nucleotide-sugar biosynthesis

Sub-pathway: CMP-3-deoxy-D-manno-octulosonate from 3-deoxy-D-manno-octulosonate and CTP
Step 1 of 1: 3-deoxy-manno-octulosonate cytidylyltransferase, gene kdsB (TC_0454), UniProt Q9PKL1, EC 2.7.7.38
  3-deoxy-alpha-D-manno-oct-2-ulosonate + CTP = CMP-3-deoxy-beta-D-manno-octulosonate + diphosphate [RHEA:23448]
  Location: Cytoplasm
  Function: Activates KDO (a required 8-carbon sugar) for incorporation into bacterial lipopolysaccharide in Gram-negative bacteria.
  Evidence for the pathway: by sequence model
